Reaction: H(+) [side 1] + ADP [side 1] + Sm (D18:1/21:0), Sphingomyelin [side 2] + phosphate [side 1] = ATP [side 1] + Sm (D18:1/21:0), Sphingomyelin [side 1] + H2O [side 1]
Mass and charge balanced. Transport between compartments.
Compounds:
- H(+) (MNXM1; mnx:PROTON), H, charge 1, SMILES [H+]
- ADP (MNXM40333; chebi:456216), C10H12N5O10P2, charge -3, SMILES NC1=NC=NC2=C1N=CN2[C@@H]1O[C@H](COP(=O)([O-])OP(=O)([O-])[O-])[C@@H](O)[C@H]1O
- Sm (D18:1/21:0), Sphingomyelin (MNXM744896; biggM:sphmyln18121_hs), C44H90N2O6P, charge 1, SMILES CCCCCCCCCCCCC/C=C/C(O)C(COP(=O)(O)OCC[N+](C)(C)C)NC(=O)CCCCCCCCCCCCCCCCCCCC
- phosphate (MNXM9; chebi:43474), HO4P, charge -2, SMILES [H]OP(=O)([O-])[O-]
- ATP (MNXM3; chebi:30616), C10H12N5O13P3, charge -4, SMILES NC1=NC=NC2=C1N=CN2[C@@H]1O[C@H](COP(=O)([O-])OP(=O)([O-])OP(=O)([O-])[O-])[C@@H](O)[C@H]1O
- H2O (WATER; mnx:WATER), H2O, charge 0, SMILES [H]O[H]

The same reaction in each source database:
- BiGG: ADP C10H12N5O10P2 [cytosol] + H+ [cytosol] + Phosphate [cytosol] + Sm (D18:1/21:0), Sphingomyelin [extracellular] = ATP C10H12N5O13P3 [cytosol] + H2O H2O [cytosol] + Sm (D18:1/21:0), Sphingomyelin [cytosol]

Names: Transport of Sphingomyelin (D18:1/21:0), Active

Source identifiers: BiGG SPHMYLN18121_hs_ATPt
MetaNetX MNXR162747
